A KEGG ortholog group

Pathways
  Cell cycle (map04110)
  Cell cycle - yeast (map04111)
  Meiosis - yeast (map04113)
  Oocyte meiosis (map04114)
  Ubiquitin mediated proteolysis (map04120)
  Progesterone-mediated oocyte maturation (map04914)
  Human T-cell leukemia virus 1 infection (map05166)

Functional classification
  KEGG Orthology (KO) > Brite Hierarchies > Protein families: metabolism > Protein phosphatases and associated proteins
  KEGG Orthology (KO) > Brite Hierarchies > Protein families: genetic information processing > Ubiquitin system
  KEGG Orthology (KO) > Brite Hierarchies > Protein families: genetic information processing > Chromosome and associated proteins
  Protein phosphatases and associated proteins > Protein serine/threonine phosphatases > Phosphoprotein phosphatases (PPPs) > Protein phosphatase-5 > PP5-interacting proteins
  Ubiquitin system > Ubiquitin ligases (E3) > Multi subunit type E3 > APC/C > Other subunits
  Chromosome and associated proteins > Eukaryotic type > Sister chromatid separation proteins > APC/C complex

The ortholog described above: anaphase-promoting complex subunit 6
KEGG ortholog K03353
Symbol: APC6, CDC16

Genes in model organisms
  Homo sapiens (human): CDC16
  Mus musculus (house mouse): Cdc16
  Drosophila melanogaster (fruit fly): Cdc16
  Caenorhabditis elegans (nematode): emb-27
  Saccharomyces cerevisiae (budding yeast): CDC16
  Arabidopsis thaliana (thale cress): APC6
  Rattus norvegicus (rat): Cdc16
  Danio rerio (zebrafish): cdc16
  Schizosaccharomyces pombe (fission yeast): cut9
  Oryza sativa japonica (Japanese rice): 9267792

References
  Tugendreich S et al. CDC27Hs colocalizes with CDC16Hs to the centrosome and mitotic spindle and is essential for the metaphase to anaphase transition. Cell 81:261-8 (1995) PMID:7736578
